# urotensin-II
Type: peptide

Targets:
UT receptor [UTS2R] (agonist, full agonist; pKi 8.6; human; PMID 10499587, 10548501, 10581185, 10559967)
UT receptor [Uts2r] (agonist, full agonist; pKi 8.2-9.0; mouse; PMID 11976263, 15852036)
UT receptor [Uts2r] (agonist, full agonist; pKi 8.7; rat; PMID 15852036)